SRm160/300 complex

Organism: Homo sapiens

Subunits
U1 small nuclear ribonucleoprotein 70 kDa (SNRNP70, UniProt P08621). Component of the spliceosomal U1 snRNP, which is essential for recognition of the pre-mRNA 5' splice-site and the subsequent assembly of the spliceosome. SNRNP70 binds to the loop I region of U1-snRNA. The truncated isoforms cannot bind U1-snRNA.
U2 small nuclear ribonucleoprotein A' (SNRPA1, UniProt P09661). This protein is associated with sn-RNP U2. It helps the A' protein to bind stem loop IV of U2 snRNA.
Serine/arginine repetitive matrix protein 1 (SRRM1, UniProt Q8IYB3). Part of pre- and post-splicing multiprotein mRNP complexes. Involved in numerous pre-mRNA processing events. Promotes constitutive and exonic splicing enhancer (ESE)-dependent splicing activation by bridging together sequence-specific (SR family proteins, SFRS4, SFRS5 and TRA2B/SFRS10) and basal snRNP (SNRP70 and SNRPA1) factors of the spliceosome. Stimulates mRNA 3'-end cleavage independently of the formation of an exon junction complex. Binds both pre-mRNA and spliced mRNA 20-25 nt upstream of exon-exon junctions. Binds RNA and DNA with low sequence specificity and has similar preference for either double- or single-stranded nucleic acid substrates.
Serine/arginine repetitive matrix protein 2 (SRRM2, UniProt Q9UQ35). Involved in pre-mRNA splicing. May function at or prior to the first catalytic step of splicing at the catalytic center of the spliceosome. May do so by stabilizing the catalytic center or the position of the RNA substrate (By similarity). Binds to RNA.
Transformer-2 protein homolog beta (TRA2B, UniProt P62995). Sequence-specific RNA-binding protein which participates in the control of pre-mRNA splicing. Can either activate or suppress exon inclusion. Acts additively with RBMX to promote exon 7 inclusion of the survival motor neuron SMN2. Activates the splicing of MAPT/Tau exon 10. Alters pre-mRNA splicing patterns by antagonizing the effects of splicing regulators, like RBMX. Binds to the AG-rich SE2 domain in the SMN exon 7 RNA. Binds to pre-mRNA.